Anti- and pro-fibrotic roles of Epac1 in cardiac fibroblasts
The Role of Cyclic AMP Signaling in Cardiac Fibrosis. Marion Delaunay, et al. Cells. 2020 Jan;9(1):69. PMC7016856, F2

The anti- and pro-fibrotic roles of Epac1 in cardiac fibroblasts. Stimulation of A2BRs by adenosine leads to the local activation of Gαs and AC (AC5 and/or AC6). Generation of cAMP enhances an Epac1-dependent anti-fibrotic pathway involving Rap1, PI3K, and Akt, which inhibits TGFβR1/2-Smad2/3 and AT1-R-p38 signaling. Epac1 can also inhibit Ang-II- and TGFβ1-induced pro-fibrotic signaling through a Rap1-independent pathway. In contrast, cAMP-mediated activation of Epac1 following β-AR stimulation leads to Rap1-dependent phosphorylation of PKCδ. Once activated, PKCδ translocates to the nuclear region where it activates p38, which enhances transcription of the IL-6 gene through the activation of an uncharacterized transcription factor (TF).

Candidate Homo sapiens genes, from OCR of the figure and alias matching: TGFB1, TGFBR2, TGFBR1, TF
